# flavanone,2-oxoglutarate:oxygen oxidoreductase (3-hydroxylating)
KEGG reaction R03640

Equation:
Eriodictyol + 2-Oxoglutarate + Oxygen <=> Taxifolin + Succinate + CO2

Compounds:
- Oxygen (C00007, O2)
- CO2 (C00011, CO2)
- 2-Oxoglutarate (C00026, C5H6O5)
- Succinate (C00042, C4H6O4)
- Taxifolin (C01617, C15H12O7)
- Eriodictyol (C05631, C15H12O6)

Substrate-product pairs:
- Taxifolin / Eriodictyol (RC00230)

Pathways:
- Flavonoid biosynthesis (map00941)
- Metabolic pathways (map01100)
- Biosynthesis of secondary metabolites (map01110)

Enzymes:
- flavanone 3-dioxygenase (EC 1.14.11.9)

Orthologs:
- naringenin 3-dioxygenase (F3H, K00475): Arabidopsis F3H

Comment:
- flavanone 3beta-hydroxylase

Cross-references:
- RHEA: 61091
